# (GlcA)2 (GlcNAc)3 (S)2
KEGG glycan G06243

Properties:
  Mass: 1140
  Composition: (GlcA)2 (GlcNAc)3 (S)2

Cross-references:
  CCSD
  GlyTouCan: G89836VF
  JCGGDB: JCGG-STR012296
